Automatic matches of the figure's words to Homo sapiens gene names (unchecked): BMP2, SMAD4, MTOR

Caption: New proposed model of BMP2-induced C2C12 cells differentiation. Release of CK2 from different CK2-BMPRIa interaction sited regulates differentiation into osteoblasts (release from CK2.2, aa 324–328) via activation of Smad4 and mTor signaling pathways or via ERK/MEK signaling pathway (release from CK2.3, aa 213–217), and adipocytes (release from CK2.2, aa 324–328) by activation of Smad4, p38, and MEK signaling pathways
Paper: Inhibition of CK2 binding to BMPRIa induces C2C12 differentiation into osteoblasts and adipocytes. Oleksandra Moseychuk, et al. J Cell Commun Signal. 2013 Dec;7(4):265-278. PMC3889251, F9
Pathway figure: New proposed model of BMP2-induced C2C12 cells differentiation
